Relations of Homo sapiens TMPRSS11A in Comparative Toxicogenomics Database, through Pathway Commons

TMPRSS11A is affected by benzo[a]pyrene [PMID 22316170, 27901495]; bisphenol A [PMID 31601247]; glycidyl methacrylate [PMID 36641056]; methylarsonous acid [PMID 22108045]; sodium arsenite [PMID 34032870].